MNXR193786: reaction in the MetaNetX namespace

Reaction: alpha3-methoxyxanthommatin + H2O = H(+) + xanthommatin + methanol
Mass and charge balanced.
Compounds:
- alpha3-methoxyxanthommatin (MNXM1132834; metacycM:CPD-24274), C21H14N3O8, charge -1, SMILES COC(=O)C1=CC([O-])=C2C(=N1)C(=O)C=C1OC3=C(N=C12)C(C(=O)C[C@H]([NH3+])C(=O)[O-])=CC=C3
- H2O (WATER; mnx:WATER), H2O, charge 0, SMILES [H]O[H]
- H(+) (MNXM1; mnx:PROTON), H, charge 1, SMILES [H+]
- xanthommatin (MNXM4132; metacycM:XANTHOMMATIN), C20H11N3O8, charge -2, SMILES [NH3+][C@@H](CC(=O)C1=CC=CC2=C1N=C1C(=CC(=O)C3=NC(C(=O)[O-])=CC([O-])=C31)O2)C(=O)[O-]
- methanol (MNXM729799; chebi:17790), CH4O, charge 0, SMILES [H]OC([H])([H])[H]

The same reaction in each source database:
- MetaCyc RXN-22276: xanthommatin + methanol + H+ => alpha3-methoxyxanthommatin + H2O
